L-lysine biosynthesis V (MetaCyc pathway; reactions matched in BKMS-react)

- methanogen homoaconitase (EC 4.2.1.114); homoaconitate hydratase (EC 4.2.1.36) [Saccharomyces cerevisiae S288C LYS4]: (1R,2S)-1-hydroxybutane-1,2,4-tricarboxylate = (Z)-but-1-ene-1,2,4-tricarboxylate + H2O
   note: second step of two-step reaction (see R09720, R03444+R04371); Requires a |FRAME: CPD-7| for activity. In contrast to EC 4.2.1.36, |FRAME: ENZRXN-7008|, this enzyme can catalyze both the dehydration of |FRAME: HOMO-CIT| to form |FRAME: HOMO-CIS-ACONITATE| and the subsequent hydration reaction that forms |FRAME: HOMO-I-CIT|. In addition to |FRAME: HOMO-CIS-ACONITATE|, the enzyme can also catalyze the hydration of the physiological substrates |FRAME: CPD-152| and |FRAME: CPD-301| as well as the non-physiological substrate |FRAME: CPD-10749|. |FRAME: CIS-ACONITATE|, |FRAME: THREO-DS-ISO-CITRATE| and |FRAME: CPD-10745| cannot act as substrates, and |FRAME: CPD-150| and |FRAME: CPD-149| act as inhibitors of the enzyme |CITS: [18765671]|.; natural substrates
   ids: KEGG R04371; MetaCyc HOMOACONITATE-HYDRATASE-RXN; SABIO-RK 4067; BRENDA BR416
- isocitrate-homoisocitrate dehydrogenase (EC 1.1.1.286); isocitrate dehydrogenase (NADP+) (EC 1.1.1.42) [Homo sapiens IDH1, IDH2; Mus musculus Idh1, Idh2; Saccharomyces cerevisiae S288C IDP2, IDP3, IDP1; Escherichia coli K-12 icd; Arabidopsis thaliana CICDH, At5g14590, ICDH; Bacillus subtilis subsp. subtilis str. 168 icd]; homoisocitrate dehydrogenase (EC 1.1.1.87) [Saccharomyces cerevisiae S288C LYS12]: (1R,2S)-1-hydroxybutane-1,2,4-tricarboxylate + NAD+ = 2-oxoadipate + CO2 + NADH + H+
   note: two-step reaction (see R04862+R01936), reversible; natural substrates
   ids: KEGG R01934; MetaCyc RXN-7970; SABIO-RK 1988; BRENDA BR48021
- homocitrate synthase (EC 2.3.3.14) [Saccharomyces cerevisiae S288C LYS20, LYS21]: acetyl-CoA + H2O + 2-oxoglutarate = (2R)-2-hydroxybutane-1,2,4-tricarboxylate + CoA
   note: natural substrates
   ids: KEGG R00271; MetaCyc HOMOCITRATE-SYNTHASE-RXN; SABIO-RK 532; BRENDA BR44122,BS321812
- aspartate transaminase (EC 2.6.1.1) [Homo sapiens GOT1L1, GOT1, GOT2; Mus musculus Got1l1, Got1, Got2; Saccharomyces cerevisiae S288C AAT2, AAT1; Escherichia coli K-12 aspC; Arabidopsis thaliana ASP1, ASP2, ASP3, ASP4, ASP5, PAT; Bacillus subtilis subsp. subtilis str. 168 aspB, yhdR]; 2-aminoadipate transaminase (EC 2.6.1.39) [Homo sapiens AADAT; Mus musculus Aadat; Saccharomyces cerevisiae S288C ARO8]; aromatic-amino-acid transaminase (EC 2.6.1.57) [Saccharomyces cerevisiae S288C ARO8, ARO9; Escherichia coli K-12 tyrB]; kynurenine-oxoglutarate transaminase (EC 2.6.1.7) [Homo sapiens AADAT, GOT2, KYAT1, KYAT3; Mus musculus Aadat, Got2, Kyat1, Kyat3; Saccharomyces cerevisiae S288C ARO9, BNA3]: L-2-aminoadipate + 2-oxoglutarate = 2-oxoadipate + L-glutamate
   note: natural substrates
   ids: KEGG R01939; MetaCyc 2-AMINOADIPATE-AMINOTRANSFERASE-RXN; SABIO-RK 1992; BRENDA BR47689,BS356308
- [amino group carrier protein]-gamma-(L-lysyl)-L-glutamate aminotransferase (EC 2.6.1.118): [amino-group carrier protein]-C-terminal-[gamma-(L-lysyl)-L-glutamate] + 2-oxoglutarate = [amino-group carrier protein]-C-terminal-[N-(1-carboxy-5-oxopentyl)-L-glutamine] + L-glutamate
   note: natural substrates, protein
   ids: MetaCyc RXN-5184
- [amino group carrier protein]-L-2-aminoadipate ligase (EC 6.3.2.43): L-2-aminoadipate + [amino-group carrier protein]-C-terminal-L-glutamate + ATP = [amino-group carrier protein]-C-terminal-[N-(1,4-dicarboxybutyl)-L-glutamine] + ADP + phosphate + H+
   note: natural substrates, protein
   ids: MetaCyc RXN-15002
-  (EC 4.2.1); methanogen homoaconitase (EC 4.2.1.114); homoaconitate hydratase (EC 4.2.1.36) [Saccharomyces cerevisiae S288C LYS4]; no enzyme assigned: (R)-2-hydroxybutane-1,2,4-tricarboxylate = (Z)-but-1-ene-1,2,4-tricarboxylate + H2O
   note: first step of two-step reaction (see R09720, R03444+R04371); natural substrates
   ids: KEGG R03444; MetaCyc RXN3O-1983; SABIO-RK 3238; BRENDA BR49014,BS1972
- [amino group carrier protein]-lysine hydrolase (EC 3.5.1.130): [amino-group carrier protein]-C-terminal-[gamma-(L-lysyl)-L-glutamate] + H2O = L-lysine + [amino-group carrier protein]-C-terminal-L-glutamate
   note: natural substrates, protein
   ids: MetaCyc RXN-5185
- [amino group carrier protein]-6-phospho-L-2-aminoadipate reductase (EC 1.2.1.103): [amino-group carrier protein]-C-terminal-[N-(1-carboxy-5-oxopentyl)-L-glutamine] + NADP+ + phosphate = [amino-group carrier protein]-C-terminal-{N-[1-carboxy-5-oxo-5-(phosphooxy)pentyl]-L-glutamine} + NADPH + H+
   note: natural substrates, protein
   ids: MetaCyc RXN-5183
- [amino group carrier protein]-L-2-aminoadipate 6-kinase (EC 2.7.2.17): [amino-group carrier protein]-C-terminal-[N-(1,4-dicarboxybutyl)-L-glutamine] + ATP = [amino-group carrier protein]-C-terminal-{N-[1-carboxy-5-oxo-5-(phosphooxy)pentyl]-L-glutamine} + ADP
   note: natural substrates, protein
   ids: MetaCyc RXN-5182
Gene names in square brackets are Swiss-Prot proteins with that EC number.